Sik1 (salt-inducible kinase 1)
Rattus norvegicus, PhosphoSitePlus regulatory sites

Protein type: EC 2.7.11.1; KINASE; Kinase, protein; Motility/polarity/chemotaxis; Protein kinase, CAMK; Protein kinase, Ser/Thr (non-receptor); Tumor suppressor
UniProt: Q9R1U5

Modified sites with a known effect (4):
- T182 phosphorylation: KPGEPLStWCGSPPY | domain Pkinase | function: enzymatic activity, induced | PMID 32020874
- S186 phosphorylation: PLSTWCGsPPYAAPE | domain Pkinase | function: molecular association, regulation; enzymatic activity, induced | protein binding: 14-3-3 beta (induced) | note: important for TORC2 phosphorylation and activation | PMID 18348280
- T322 phosphorylation: LGIDRQRtVESLQNS | function: enzymatic activity, induced | PMID 17939993
- S577 phosphorylation: FQEGRRAsDTSLTQG | function: intracellular localization | process: transcription, induced; transcription, altered | note: Wild-type and S577A mutant induce MEF2 transcriptional activity and are nuclear localized.; S577 may be involved in nuclear export from the nucleus. | PMID 12530628; 15511237; 23349925
